# Aldh9a1, aldehyde dehydrogenase 9 family, member A1 (Rattus norvegicus)

Lipid-related gene in the LIPID MAPS Proteome Database (LMP012688). Gene ID 64040. UniProt Q9JLJ3.

Synonyms: Tmaba-dh;
Alternate names: 4-trimethylaminobutyraldehyde dehydrogenase; TMABADH; aldehyde dehydrogenase 9A1; aldehyde dehydrogenase family 9 member A1; aldehyde dehydrogenase family 9, subfamily A1; gamma-trimethylaminobutyraldehyde dehydrogenase;
Map Location: 13q24
EC Number: 1.2.1.47
Summary: catalyzes the conversion of gamma-trimethylaminobutyraldehyde to gamma-butyrobetaine in carnitine biosynthesis [RGD, Feb 2006]
Catalytic Activity: 4-trimethylammoniobutanal + NAD(+) + H(2)O = 4-trimethylammoniobutanoate + NADH.
Catalytic Activity: An aldehyde + NAD(+) + H(2)O = a carboxylate + NADH.
Function: Converts gamma-trimethylaminobutyraldehyde into gamma- butyrobetaine
Pathway: Amine and polyamine biosynthesis; carnitine biosynthesis.
Similarity: Belongs to the aldehyde dehydrogenase family
Subcellular Location: Cytoplasm.
Subunit: Homotetramer
KEGG pathways: Arginine and proline metabolism; Ascorbate and aldarate metabolism; beta-Alanine metabolism; Fatty acid degradation; GABA biosynthesis, eukaryotes, putrescine => GABA; Glycerolipid metabolism; Glycolysis / Gluconeogenesis; Histidine metabolism; Lysine degradation; Metabolic pathways; Pyruvate metabolism; Tryptophan metabolism; Valine, leucine and isoleucine degradation
BioCyc pathways: L-carnitine biosynthesis
Reactome pathways: Carnitine synthesis; Metabolism; Metabolism of amino acids and derivatives
GO function: 4-trimethylammoniobutyraldehyde dehydrogenase activity (IDA); aldehyde dehydrogenase (NAD) activity (IDA); amine binding (IDA); aminobutyraldehyde dehydrogenase activity (IDA); NAD binding (IDA); protein homodimerization activity (IDA)
GO process: carnitine biosynthetic process (TAS); cellular aldehyde metabolic process (IEA); kidney development (IEP); liver development (IEP); neurotransmitter biosynthetic process (IEA)
GO component: cytosol (IDA); extracellular vesicular exosome (IEA); mitochondrion (IEA)
Domains: Aldehyde dehydrogenase N-terminal domain; Aldehyde dehydrogenase domain; Aldehyde dehydrogenase, C-terminal; Aldehyde dehydrogenase, cysteine active site; Aldehyde dehydrogenase, glutamic acid active site; Aldehyde/histidinol dehydrogenase